EC 7.2.2.17: ABC-type ferric enterobactin transporter (BRENDA)

Perraud, Q.; Moynie, L.; Gasser, V.; Munier, M.; Godet, J.; Hoegy, F.; Mely, Y.; Mislin, G.L.A.; Naismith, J.H.; Schalk, I.J. A key role for the periplasmic PfeE esterase in iron acquisition via the siderophore enterobactin in Pseudomonas aeruginosa (2018), ACS Chem. Biol., 13, 2603-2614 .
Organisms: Pseudomonas aeruginosa
Natural substrates and products: ATP + H2O + Fe3+-enterobactin complex-[enterobactin-binding protein][side 1] -> ADP + phosphate + Fe3+-enterobactin complex[side 2] + [enterobactin-binding protein][side 1]
Localisation: membrane
Names used: PfeA